L-proline betaine,NADH:oxygen oxidoreductase (formaldehyde-forming)
KEGG reaction R12511

Equation:
Stachydrine + NADH + H+ + Oxygen <=> N-Methyl-L-proline + Formaldehyde + NAD+ + H2O

Compounds:
  H2O (C00001, H2O)
  NAD+ (C00003, C21H28N7O14P2)
  NADH (C00004, C21H29N7O14P2)
  Oxygen (C00007, O2)
  Formaldehyde (C00067, CH2O)
  H+ (C00080, H)
  Stachydrine (C10172, C7H13NO2)
  N-Methyl-L-proline (C22223)

Substrate-product pairs:
  Stachydrine / N-Methyl-L-proline (RC02349)

Enzymes:
  stachydrine N-demethylase (EC 1.14.13.247)

Cross-references:
  RHEA: 61619
